# Wolfram syndrome
KEGG disease H00854
Category: Endocrine and metabolic disease

Wolfram syndrome (WFS) is a rare hereditary neurodegenerative disorder also known as DIDMOAD (diabetes insipidus, diabetes mellitus, optic atrophy, and deafness). Two different categories of WFS (WFS1 and 2) are recognized, each with its own subset of variable symptoms, and resulting from mutations in the WFS1 and CISD2 genes, respectively. The WFS1 encodes an endoplasmic reticulum membrane-embedded protein. ERIS, the protein that CISD2 encodes, also localizes to the endoplasmic reticulum.

[Genes]
* (WFS1/WFSL) WFS1 (wolframin ER transmembrane glycoprotein)
* (WFS2) CISD2 (CDGSH iron sulfur domain 2)

[Pathways]
* Protein processing in endoplasmic reticulum (hsa04141)

[Subgroups]
* Autosomal dominant Wolfram-like syndrome (WFSL)

[Classification]
* Human diseases in ICD-11 classification > 05 Endocrine, nutritional or metabolic diseases > Endocrine diseases > Disorders of the pituitary hormone system > 5A61  Hypofunction or certain other specified disorders of pituitary gland

[Cross-references]
* ICD-11: 5A61.5
* MeSH: D014929
* OMIM: 222300 604928 614296

[References]
* Medlej R et al. Diabetes mellitus and optic atrophy: a study of Wolfram syndrome in the Lebanese population. J Clin Endocrinol Metab 89:1656-61 (2004) doi:10.1210/jc.2002-030015
* Rigoli L et al. Wolfram syndrome and WFS1 gene. Clin Genet 79:103-17 (2011) PMID:20738327 [WFS1]
* Chen YF et al. A role for the CISD2 gene in lifespan control and human disease. Ann N Y Acad Sci 1201:58-64 (2010) PMID:20649540 [WFS2]
* Eiberg H et al. Autosomal dominant optic atrophy associated with hearing impairment and impaired glucose regulation caused by a missense mutation in the WFS1 gene. J Med Genet 43:435-40 (2006) PMID:16648378 [WFSL]
